Estrogen receptor (gene ESR1, UniProt P49884, BMDBP02169)

Organism: Bos taurus
Type: enzyme
General function: Involved in protein binding
Specific function: Nuclear hormone receptor. The steroid hormones and their receptors are involved in the regulation of eukaryotic gene expression and affect cellular proliferation and differentiation in target tissues. Ligand-dependent nuclear transactivation involves either direct homodimer binding to a palindromic estrogen response element (ERE) sequence or association with other DNA-binding transcription factors, such as AP-1/c-Jun, c-Fos, ATF-2, Sp1 and Sp3, to mediate ERE-independent signaling. Ligand binding induces a conformational change allowing subsequent or combinatorial association with multiprotein coactivator complexes through LXXLL motifs of their respective components. Mutual transrepression occurs between the estrogen receptor (ER) and NF-kappa-B in a cell-type specific manner. Decreases NF-kappa-B DNA-binding activity and inhibits NF-kappa-B-mediated transcription from the IL6 promoter and displace RELA/p65 and associated coregulators from the promoter. Recruited to the NF-kappa-B response element of the CCL2 and IL8 promoters and can displace CREBBP. Present with NF-kappa-B components RELA/p65 and NFKB1/p50 on ERE sequences. Can also act synergistically with NF-kappa-B to activate transcription involving respective recruitment adjacent response elements; the function involves CREBBP. Can activate the transcriptional activity of TFF1. Also mediates membrane-initiated estrogen signaling involving various kinase cascades. Essential for MTA1-mediated transcriptional regulation of BRCA1 and BCAS3 (By similarity).

Associated metabolites:
Estradiol; 17beta-Estradiol 3-sulfate